MNXR158897: HMR 9624

Reaction: 2-oxoglutarate [side 1] + estrone 3-sulfate [side 2] = 2-oxoglutarate [side 2] + estrone 3-sulfate [side 1]
Mass and charge balanced. Transport between compartments.

The same reaction in each source database:
- BiGG HMR_9624 (HMR 9624): 2-Oxoglutarate [extracellular] + Estrone 3-sulfate [cytosol] = 2-Oxoglutarate [cytosol] + Estrone 3-sulfate [extracellular]
- Rhea 72399: estrone 3-sulfate(in) + 2-oxoglutarate(out) = estrone 3-sulfate(out) + 2-oxoglutarate(in)
- VMH HMR_9624: 2-Oxoglutarate [cytosol] + estrone 3-sulfate(1-) [extracellular] => 2-Oxoglutarate [extracellular] + estrone 3-sulfate(1-) [cytosol]
